formaldehyde oxidation I

Organism: Mus musculus
Source: MouseCyc (gene list; steps from MetaCyc)

Identifier: RUMP-PWY
Synonyms: dissimilatory RUMP cycle
Pathway class: Generation of Precursor Metabolites and Energy; Formaldehyde Oxidation
Expected taxonomic range: Bacteria
Key reactions: hexulose-6-phosphate synthase; 6-phospho-3-hexuloisomerase

Steps:
1. 6-phospho D-glucono-1,5-lactone + H2O => H+ + D-gluconate 6-phosphate (EC 3.1.1.31; 6PGLUCONOLACT-RXN)
   follows step 6
2. D-gluconate 6-phosphate + NAD+ => D-ribulose 5-phosphate + CO2 + NADH (EC 1.1.1.343; RXN-3341)
3. D-ribulose 5-phosphate + formaldehyde => hexulose 6-phosphate (EC 4.1.2.43; R10-RXN)
4. hexulose 6-phosphate => β-D-fructofuranose 6-phosphate (EC 5.3.1.27; R12-RXN)
5. β-D-fructofuranose 6-phosphate <=> α-D-glucose 6-phosphate (EC 5.3.1.9; PGLUCISOM-RXN)
6. D-glucopyranose 6-phosphate + NADP+ => 6-phospho D-glucono-1,5-lactone + NADPH + H+ (EC 1.1.1.49; GLU6PDEHYDROG-RXN)

Genes (6): Gpi1, G6pd2, G6pdx, H6pd, Pgls, Pgd
